KCNK5 (Homo sapiens): relations recorded in Comparative Toxicogenomics Database
This database curates links between chemicals and genes. Its gene-to-gene pairs are inferred by rule, often only because both genes are linked to the same chemical, so the cited papers may not show a direct effect.

KCNK5 has its expression controlled by EGF [PMID 24758408]; ESR1 [PMID 18310284]; ESR2 [PMID 18310284]; NOG [PMID 27188386].
KCNK5 is affected by 17beta-estradiol [PMID 24758408, 31614463]; 2,3,7,8-tetrachlorodibenzodioxine [PMID 20106945, 21570461, 22298810, 33387578]; Arsenic [PMID 25304211]; BKM120 [PMID 36139627]; N(alpha)-methyl-L-tryptophan [PMID 31054353]; O-methyleugenol [PMID 32234424]; S-(1,2-dichlorovinyl)-L-cysteine [PMID 35811015]; aflatoxin B1 [PMID 19770486, 20106945, 22100608]; all-trans-retinoic acid [PMID 23724009, 33167477]; aristolochic acid A [PMID 33212167]; benzo[a]pyrene [PMID 19770486, 20106945, 27901495, 32234424]; cadmium atom [PMID 24376830]; calcitriol [PMID 21592394]; coumestrol [PMID 18310284, 19167446]; crocidolite asbestos [PMID 29523930]; cyclosporin A [PMID 20106945]; diazinon [PMID 22964155]; dorsomorphin [PMID 27188386]; lead(0) [PMID 19921347]; lipopolysaccharide [PMID 35811015]; nickel atom [PMID 24768652, 25583101]; paracetamol [PMID 22230336, 29067470]; silicon dioxide [PMID 25895662]; sotorasib [PMID 36139627]; testosterone [PMID 21592394].
KCNK5 is affected by trametinib [PMID 36139627]; trichostatin A [PMID 24935251, 26272509, 27188386]; triclosan [PMID 30510588]; valproic acid [PMID 26272509, 27188386]; vorinostat [PMID 27188386].